# cis-L-3-hydroxyproline dehydratase
KEGG ortholog K09123
Symbol: lhpI
EC: 4.2.1.171

Reactions catalysed
  cis-3-Hydroxy-L-proline <=> 1-Pyrroline-2-carboxylate + H2O (R11625)

Pathways
  Arginine and proline metabolism (map00330)

Functional classification
  Enzymes > 4. Lyases > 4.2  Carbon-oxygen lyases > 4.2.1  Hydro-lyases > 4.2.1.171  cis-L-3-hydroxyproline dehydratase

Genes in model organisms
  Pseudomonas aeruginosa PAO1: PA1259

Cross-references
  COG: COG1679

References
  Watanabe S et al. Functional characterization of aconitase X as a cis-3-hydroxy-L-proline dehydratase. Sci Rep 6:38720 (2016) doi:10.1038/srep38720
